Pathway figure: Repulsive Axon Guidance by Draxin Is Mediated by Protein Kinase B (Akt), Glycogen Synthase Kinase-3B (GSK-3B) and Microtubule-Associated Protein 1B
Paper: Repulsive Axon Guidance by Draxin Is Mediated by Protein Kinase B (Akt), Glycogen Synthase Kinase-3β (GSK-3β) and Microtubule-Associated Protein 1B. Rajeshwari Meli, et al. PLoS One. 2015;10(3):e0119524. PMC4361590, F7
Possible Homo sapiens genes, matched automatically to the figure's text: DRAXIN, DCC, GSK3B, MAP1B

Caption: Draxin interaction with DCC triggers inactivation of the Akt pathway. This relieves GSK-3β from Akt-mediated inhibition leading to an increase in phosphorylation of MAP1B and reconfiguration of the cytoskeleton to promote growth cone collapse and inhibition of neurite extension.
